Organism: Homo sapiens
Source: PhosphoSitePlus regulatory sites

Modified sites with a known effect (4):
- Y284 phosphorylation: LPQNDDHyVMQEHRK | domain PK_Tyr_Ser-Thr | function: phosphorylation; enzymatic activity, induced | process: cell cycle regulation; cell growth, induced; apoptosis, inhibited; transcription, induced | PMID 16472662; 25148682; 37330596
- Y635 phosphorylation: PLPPPPAyDDVAQDE | function: molecular association, regulation; enzymatic activity, induced | process: carcinogenesis, induced; cell growth, induced; transcription, induced; signaling pathway regulation | protein binding: Akt1 (induced) | note: PDGF-induced PDGFRB-ACK1-AKT signaling | PMID 25257795
- Y859 phosphorylation: KKVSSTHyYLLPERP | function: enzymatic activity, inhibited; protein conformation; phosphorylation; enzymatic activity, induced | PMID 36178070; 37662484
- Y860 phosphorylation: KVSSTHYyLLPERPS | function: enzymatic activity, inhibited; protein conformation; phosphorylation; enzymatic activity, induced | PMID 36178070; 37662484

Protein: TNK2 (tyrosine kinase non receptor 2)
Protein type: EC 2.7.10.2; EC 2.7.11.1; KINASE; Kinase, protein; Protein kinase, TK; Protein kinase, tyrosine (non-receptor)
UniProt: Q07912
